Semi-Quantitative Targeted Gas Chromatography-Mass Spectrometry Profiling Supports a Late Side-Chain Reductase Cycloartenol-to-Cholesterol Biosynthesis Pathway in Brown Algae
Semi-Quantitative Targeted Gas Chromatography-Mass Spectrometry Profiling Supports a Late Side-Chain Reductase Cycloartenol-to-Cholesterol Biosynthesis Pathway in Brown Algae. Jean Girard, et al. Front Plant Sci. 2021;12:648426. PMC8112355, F3

Ab initio inference of the mozukulin pathway in the Ectocarpale alga Cladosiphon okamuranus. In yellow: reactions identical to the late sterol side-chain reductase (SSR) biosynthesis pathway. In blue: new variant from the Δ24-reduction, distinct from those present in the early or late sterol biosynthesis pathways. In brown: reactions variants coming either from other pathways (bacterial steroid degradation or brassinosteroid synthesis) or even more distant type of molecular transformation, previously defined as “type hIIc homologies” ().
